CDP-diacylglycerol--glycerol-3-phosphate 3-phosphatidyltransferase, mitochondrial (gene PGS1, UniProt Q2KJ28, BMDBP00078) (part 11 of 16)

Organism: Bos taurus

Pathways
Cardiolipin Biosynthesis CL(18:1(9Z)/22:5(4Z,7Z,10Z,13Z,16Z)/22:5(7Z,10Z,13Z,16Z,19Z)/22:6(4Z,7Z,10Z,13Z,16Z,19Z)) (SMP0079392); Cardiolipin Biosynthesis CL(18:1(9Z)/22:5(4Z,7Z,10Z,13Z,16Z)/22:6(4Z,7Z,10Z,13Z,16Z,19Z)/18:1(11Z)) (SMP0079393); Cardiolipin Biosynthesis CL(18:1(9Z)/22:5(4Z,7Z,10Z,13Z,16Z)/22:6(4Z,7Z,10Z,13Z,16Z,19Z)/18:1(9Z)) (SMP0079394); Cardiolipin Biosynthesis CL(18:1(9Z)/22:5(4Z,7Z,10Z,13Z,16Z)/22:6(4Z,7Z,10Z,13Z,16Z,19Z)/22:5(4Z,7Z,10Z,13Z,16Z)) (SMP0079395); Cardiolipin Biosynthesis CL(18:1(9Z)/22:5(4Z,7Z,10Z,13Z,16Z)/22:6(4Z,7Z,10Z,13Z,16Z,19Z)/22:5(7Z,10Z,13Z,16Z,19Z)) (SMP0079396); Cardiolipin Biosynthesis CL(18:1(9Z)/22:5(4Z,7Z,10Z,13Z,16Z)/22:6(4Z,7Z,10Z,13Z,16Z,19Z)/22:6(4Z,7Z,10Z,13Z,16Z,19Z)) (SMP0079397); Cardiolipin Biosynthesis CL(18:1(9Z)/22:5(7Z,10Z,13Z,16Z,19Z)/18:1(9Z)/22:5(7Z,10Z,13Z,16Z,19Z)) (SMP0079398); Cardiolipin Biosynthesis CL(18:1(9Z)/22:5(7Z,10Z,13Z,16Z,19Z)/18:1(9Z)/22:6(4Z,7Z,10Z,13Z,16Z,19Z)) (SMP0079399); Cardiolipin Biosynthesis CL(18:1(9Z)/22:5(7Z,10Z,13Z,16Z,19Z)/18:2(9Z,12Z)/18:1(11Z)) (SMP0079400); Cardiolipin Biosynthesis CL(18:1(9Z)/22:5(7Z,10Z,13Z,16Z,19Z)/18:2(9Z,12Z)/18:1(9Z)) (SMP0079401); Cardiolipin Biosynthesis CL(18:1(9Z)/22:5(7Z,10Z,13Z,16Z,19Z)/18:2(9Z,12Z)/18:2(9Z,12Z)) (SMP0079402); Cardiolipin Biosynthesis CL(18:1(9Z)/22:5(7Z,10Z,13Z,16Z,19Z)/18:2(9Z,12Z)/22:5(4Z,7Z,10Z,13Z,16Z)) (SMP0079403); Cardiolipin Biosynthesis CL(18:1(9Z)/22:5(7Z,10Z,13Z,16Z,19Z)/18:2(9Z,12Z)/22:5(7Z,10Z,13Z,16Z,19Z)) (SMP0079404); Cardiolipin Biosynthesis CL(18:1(9Z)/22:5(7Z,10Z,13Z,16Z,19Z)/20:4(5Z,8Z,11Z,14Z)/18:1(11Z)) (SMP0079405); Cardiolipin Biosynthesis CL(18:1(9Z)/22:5(7Z,10Z,13Z,16Z,19Z)/20:4(5Z,8Z,11Z,14Z)/18:1(9Z)) (SMP0079406); Cardiolipin Biosynthesis CL(18:1(9Z)/22:5(7Z,10Z,13Z,16Z,19Z)/20:4(5Z,8Z,11Z,14Z)/20:4(5Z,8Z,11Z,14Z)) (SMP0079407); Cardiolipin Biosynthesis CL(18:1(9Z)/22:5(7Z,10Z,13Z,16Z,19Z)/20:4(5Z,8Z,11Z,14Z)/22:5(4Z,7Z,10Z,13Z,16Z)) (SMP0079408); Cardiolipin Biosynthesis CL(18:1(9Z)/22:5(7Z,10Z,13Z,16Z,19Z)/20:4(5Z,8Z,11Z,14Z)/22:5(7Z,10Z,13Z,16Z,19Z)) (SMP0079409); Cardiolipin Biosynthesis CL(18:1(9Z)/22:5(7Z,10Z,13Z,16Z,19Z)/22:5(4Z,7Z,10Z,13Z,16Z)/16:0) (SMP0079410); Cardiolipin Biosynthesis CL(18:1(9Z)/22:5(7Z,10Z,13Z,16Z,19Z)/22:5(4Z,7Z,10Z,13Z,16Z)/16:1(9Z)) (SMP0079411); Cardiolipin Biosynthesis CL(18:1(9Z)/22:5(7Z,10Z,13Z,16Z,19Z)/22:5(4Z,7Z,10Z,13Z,16Z)/18:0) (SMP0079412); Cardiolipin Biosynthesis CL(18:1(9Z)/22:5(7Z,10Z,13Z,16Z,19Z)/22:5(4Z,7Z,10Z,13Z,16Z)/18:1(11Z)) (SMP0079413); Cardiolipin Biosynthesis CL(18:1(9Z)/22:5(7Z,10Z,13Z,16Z,19Z)/22:5(4Z,7Z,10Z,13Z,16Z)/18:1(9Z)) (SMP0079414); Cardiolipin Biosynthesis CL(18:1(9Z)/22:5(7Z,10Z,13Z,16Z,19Z)/22:5(4Z,7Z,10Z,13Z,16Z)/18:2(9Z,12Z)) (SMP0079415); Cardiolipin Biosynthesis CL(18:1(9Z)/22:5(7Z,10Z,13Z,16Z,19Z)/22:5(4Z,7Z,10Z,13Z,16Z)/20:4(5Z,8Z,11Z,14Z)) (SMP0079416); Cardiolipin Biosynthesis CL(18:1(9Z)/22:5(7Z,10Z,13Z,16Z,19Z)/22:5(4Z,7Z,10Z,13Z,16Z)/22:5(4Z,7Z,10Z,13Z,16Z)) (SMP0079417); Cardiolipin Biosynthesis CL(18:1(9Z)/22:5(7Z,10Z,13Z,16Z,19Z)/22:5(4Z,7Z,10Z,13Z,16Z)/22:5(7Z,10Z,13Z,16Z,19Z)) (SMP0079418); Cardiolipin Biosynthesis CL(18:1(9Z)/22:5(7Z,10Z,13Z,16Z,19Z)/22:5(4Z,7Z,10Z,13Z,16Z)/22:6(4Z,7Z,10Z,13Z,16Z,19Z)) (SMP0079419); Cardiolipin Biosynthesis CL(18:1(9Z)/22:5(7Z,10Z,13Z,16Z,19Z)/22:5(7Z,10Z,13Z,16Z,19Z)/16:0) (SMP0079420); Cardiolipin Biosynthesis CL(18:1(9Z)/22:5(7Z,10Z,13Z,16Z,19Z)/22:5(7Z,10Z,13Z,16Z,19Z)/16:1(9Z)) (SMP0079421); Cardiolipin Biosynthesis CL(18:1(9Z)/22:5(7Z,10Z,13Z,16Z,19Z)/22:5(7Z,10Z,13Z,16Z,19Z)/18:0) (SMP0079422); Cardiolipin Biosynthesis CL(18:1(9Z)/22:5(7Z,10Z,13Z,16Z,19Z)/22:5(7Z,10Z,13Z,16Z,19Z)/18:1(11Z)) (SMP0079423); Cardiolipin Biosynthesis CL(18:1(9Z)/22:5(7Z,10Z,13Z,16Z,19Z)/22:5(7Z,10Z,13Z,16Z,19Z)/18:1(9Z)) (SMP0079424); Cardiolipin Biosynthesis CL(18:1(9Z)/22:5(7Z,10Z,13Z,16Z,19Z)/22:5(7Z,10Z,13Z,16Z,19Z)/18:2(9Z,12Z)) (SMP0079425); Cardiolipin Biosynthesis CL(18:1(9Z)/22:5(7Z,10Z,13Z,16Z,19Z)/22:5(7Z,10Z,13Z,16Z,19Z)/20:4(5Z,8Z,11Z,14Z)) (SMP0079426); Cardiolipin Biosynthesis CL(18:1(9Z)/22:5(7Z,10Z,13Z,16Z,19Z)/22:5(7Z,10Z,13Z,16Z,19Z)/22:5(4Z,7Z,10Z,13Z,16Z)) (SMP0079427); Cardiolipin Biosynthesis CL(18:1(9Z)/22:5(7Z,10Z,13Z,16Z,19Z)/22:5(7Z,10Z,13Z,16Z,19Z)/22:5(7Z,10Z,13Z,16Z,19Z)) (SMP0079428); Cardiolipin Biosynthesis CL(18:1(9Z)/22:5(7Z,10Z,13Z,16Z,19Z)/22:5(7Z,10Z,13Z,16Z,19Z)/22:6(4Z,7Z,10Z,13Z,16Z,19Z)) (SMP0079429); Cardiolipin Biosynthesis CL(18:1(9Z)/22:5(7Z,10Z,13Z,16Z,19Z)/22:6(4Z,7Z,10Z,13Z,16Z,19Z)/18:1(11Z)) (SMP0079430); Cardiolipin Biosynthesis CL(18:1(9Z)/22:5(7Z,10Z,13Z,16Z,19Z)/22:6(4Z,7Z,10Z,13Z,16Z,19Z)/18:1(9Z)) (SMP0079431); Cardiolipin Biosynthesis CL(18:1(9Z)/22:5(7Z,10Z,13Z,16Z,19Z)/22:6(4Z,7Z,10Z,13Z,16Z,19Z)/22:5(4Z,7Z,10Z,13Z,16Z)) (SMP0079432); Cardiolipin Biosynthesis CL(18:1(9Z)/22:5(7Z,10Z,13Z,16Z,19Z)/22:6(4Z,7Z,10Z,13Z,16Z,19Z)/22:5(7Z,10Z,13Z,16Z,19Z)) (SMP0079433); Cardiolipin Biosynthesis CL(18:1(9Z)/22:5(7Z,10Z,13Z,16Z,19Z)/22:6(4Z,7Z,10Z,13Z,16Z,19Z)/22:6(4Z,7Z,10Z,13Z,16Z,19Z)) (SMP0079434); Cardiolipin Biosynthesis CL(18:1(9Z)/22:6(4Z,7Z,10Z,13Z,16Z,19Z)/18:1(9Z)/22:6(4Z,7Z,10Z,13Z,16Z,19Z)) (SMP0079435); Cardiolipin Biosynthesis CL(18:1(9Z)/22:6(4Z,7Z,10Z,13Z,16Z,19Z)/18:2(9Z,12Z)/18:1(11Z)) (SMP0079436); Cardiolipin Biosynthesis CL(18:1(9Z)/22:6(4Z,7Z,10Z,13Z,16Z,19Z)/18:2(9Z,12Z)/18:1(9Z)) (SMP0079437); Cardiolipin Biosynthesis CL(18:1(9Z)/22:6(4Z,7Z,10Z,13Z,16Z,19Z)/18:2(9Z,12Z)/18:2(9Z,12Z)) (SMP0079438); Cardiolipin Biosynthesis CL(18:1(9Z)/22:6(4Z,7Z,10Z,13Z,16Z,19Z)/18:2(9Z,12Z)/22:6(4Z,7Z,10Z,13Z,16Z,19Z)) (SMP0079439); Cardiolipin Biosynthesis CL(18:1(9Z)/22:6(4Z,7Z,10Z,13Z,16Z,19Z)/20:4(5Z,8Z,11Z,14Z)/18:1(11Z)) (SMP0079440); Cardiolipin Biosynthesis CL(18:1(9Z)/22:6(4Z,7Z,10Z,13Z,16Z,19Z)/20:4(5Z,8Z,11Z,14Z)/18:1(9Z)) (SMP0079441); Cardiolipin Biosynthesis CL(18:1(9Z)/22:6(4Z,7Z,10Z,13Z,16Z,19Z)/20:4(5Z,8Z,11Z,14Z)/20:4(5Z,8Z,11Z,14Z)) (SMP0079442); Cardiolipin Biosynthesis CL(18:1(9Z)/22:6(4Z,7Z,10Z,13Z,16Z,19Z)/20:4(5Z,8Z,11Z,14Z)/22:6(4Z,7Z,10Z,13Z,16Z,19Z)) (SMP0079443); Cardiolipin Biosynthesis CL(18:1(9Z)/22:6(4Z,7Z,10Z,13Z,16Z,19Z)/22:5(4Z,7Z,10Z,13Z,16Z)/18:1(11Z)) (SMP0079444); Cardiolipin Biosynthesis CL(18:1(9Z)/22:6(4Z,7Z,10Z,13Z,16Z,19Z)/22:5(4Z,7Z,10Z,13Z,16Z)/18:1(9Z)) (SMP0079445); Cardiolipin Biosynthesis CL(18:1(9Z)/22:6(4Z,7Z,10Z,13Z,16Z,19Z)/22:5(4Z,7Z,10Z,13Z,16Z)/22:5(4Z,7Z,10Z,13Z,16Z)) (SMP0079446); Cardiolipin Biosynthesis CL(18:1(9Z)/22:6(4Z,7Z,10Z,13Z,16Z,19Z)/22:5(4Z,7Z,10Z,13Z,16Z)/22:5(7Z,10Z,13Z,16Z,19Z)) (SMP0079447); Cardiolipin Biosynthesis CL(18:1(9Z)/22:6(4Z,7Z,10Z,13Z,16Z,19Z)/22:5(4Z,7Z,10Z,13Z,16Z)/22:6(4Z,7Z,10Z,13Z,16Z,19Z)) (SMP0079448); Cardiolipin Biosynthesis CL(18:1(9Z)/22:6(4Z,7Z,10Z,13Z,16Z,19Z)/22:5(7Z,10Z,13Z,16Z,19Z)/18:1(11Z)) (SMP0079449); Cardiolipin Biosynthesis CL(18:1(9Z)/22:6(4Z,7Z,10Z,13Z,16Z,19Z)/22:5(7Z,10Z,13Z,16Z,19Z)/18:1(9Z)) (SMP0079450); Cardiolipin Biosynthesis CL(18:1(9Z)/22:6(4Z,7Z,10Z,13Z,16Z,19Z)/22:5(7Z,10Z,13Z,16Z,19Z)/22:5(4Z,7Z,10Z,13Z,16Z)) (SMP0079451); Cardiolipin Biosynthesis CL(18:1(9Z)/22:6(4Z,7Z,10Z,13Z,16Z,19Z)/22:5(7Z,10Z,13Z,16Z,19Z)/22:5(7Z,10Z,13Z,16Z,19Z)) (SMP0079452); Cardiolipin Biosynthesis CL(18:1(9Z)/22:6(4Z,7Z,10Z,13Z,16Z,19Z)/22:5(7Z,10Z,13Z,16Z,19Z)/22:6(4Z,7Z,10Z,13Z,16Z,19Z)) (SMP0079453); Cardiolipin Biosynthesis CL(18:1(9Z)/22:6(4Z,7Z,10Z,13Z,16Z,19Z)/22:6(4Z,7Z,10Z,13Z,16Z,19Z)/16:0) (SMP0079454); Cardiolipin Biosynthesis CL(18:1(9Z)/22:6(4Z,7Z,10Z,13Z,16Z,19Z)/22:6(4Z,7Z,10Z,13Z,16Z,19Z)/16:1(9Z)) (SMP0079455); Cardiolipin Biosynthesis CL(18:1(9Z)/22:6(4Z,7Z,10Z,13Z,16Z,19Z)/22:6(4Z,7Z,10Z,13Z,16Z,19Z)/18:0) (SMP0079456); Cardiolipin Biosynthesis CL(18:1(9Z)/22:6(4Z,7Z,10Z,13Z,16Z,19Z)/22:6(4Z,7Z,10Z,13Z,16Z,19Z)/18:1(11Z)) (SMP0079457); Cardiolipin Biosynthesis CL(18:1(9Z)/22:6(4Z,7Z,10Z,13Z,16Z,19Z)/22:6(4Z,7Z,10Z,13Z,16Z,19Z)/18:1(9Z)) (SMP0079458); Cardiolipin Biosynthesis CL(18:1(9Z)/22:6(4Z,7Z,10Z,13Z,16Z,19Z)/22:6(4Z,7Z,10Z,13Z,16Z,19Z)/18:2(9Z,12Z)) (SMP0079459); Cardiolipin Biosynthesis CL(18:1(9Z)/22:6(4Z,7Z,10Z,13Z,16Z,19Z)/22:6(4Z,7Z,10Z,13Z,16Z,19Z)/20:4(5Z,8Z,11Z,14Z)) (SMP0079460); Cardiolipin Biosynthesis CL(18:1(9Z)/22:6(4Z,7Z,10Z,13Z,16Z,19Z)/22:6(4Z,7Z,10Z,13Z,16Z,19Z)/22:5(4Z,7Z,10Z,13Z,16Z)) (SMP0079461); Cardiolipin Biosynthesis CL(18:1(9Z)/22:6(4Z,7Z,10Z,13Z,16Z,19Z)/22:6(4Z,7Z,10Z,13Z,16Z,19Z)/22:5(7Z,10Z,13Z,16Z,19Z)) (SMP0079462); Cardiolipin Biosynthesis CL(18:1(9Z)/22:6(4Z,7Z,10Z,13Z,16Z,19Z)/22:6(4Z,7Z,10Z,13Z,16Z,19Z)/22:6(4Z,7Z,10Z,13Z,16Z,19Z)) (SMP0079463); Cardiolipin Biosynthesis CL(18:2(9Z,12Z)/16:0/18:2(9Z,12Z)/16:0) (SMP0079464); Cardiolipin Biosynthesis CL(18:2(9Z,12Z)/16:0/18:2(9Z,12Z)/16:1(9Z)) (SMP0079465); Cardiolipin Biosynthesis CL(18:2(9Z,12Z)/16:0/18:2(9Z,12Z)/18:0) (SMP0079466); Cardiolipin Biosynthesis CL(18:2(9Z,12Z)/16:0/18:2(9Z,12Z)/18:1(11Z)) (SMP0079467); Cardiolipin Biosynthesis CL(18:2(9Z,12Z)/16:0/18:2(9Z,12Z)/18:1(9Z)) (SMP0079468); Cardiolipin Biosynthesis CL(18:2(9Z,12Z)/16:0/18:2(9Z,12Z)/18:2(9Z,12Z)) (SMP0079469); Cardiolipin Biosynthesis CL(18:2(9Z,12Z)/16:0/18:2(9Z,12Z)/20:4(5Z,8Z,11Z,14Z)) (SMP0079470); Cardiolipin Biosynthesis CL(18:2(9Z,12Z)/16:0/18:2(9Z,12Z)/22:5(4Z,7Z,10Z,13Z,16Z)) (SMP0079471); Cardiolipin Biosynthesis CL(18:2(9Z,12Z)/16:0/18:2(9Z,12Z)/22:5(7Z,10Z,13Z,16Z,19Z)) (SMP0079472); Cardiolipin Biosynthesis CL(18:2(9Z,12Z)/16:0/18:2(9Z,12Z)/22:6(4Z,7Z,10Z,13Z,16Z,19Z)) (SMP0079473); Cardiolipin Biosynthesis CL(18:2(9Z,12Z)/16:0/20:4(5Z,8Z,11Z,14Z)/16:0) (SMP0079474); Cardiolipin Biosynthesis CL(18:2(9Z,12Z)/16:0/20:4(5Z,8Z,11Z,14Z)/18:2(9Z,12Z)) (SMP0079475); Cardiolipin Biosynthesis CL(18:2(9Z,12Z)/16:0/20:4(5Z,8Z,11Z,14Z)/20:4(5Z,8Z,11Z,14Z)) (SMP0079476); Cardiolipin Biosynthesis CL(18:2(9Z,12Z)/16:0/22:5(4Z,7Z,10Z,13Z,16Z)/16:0) (SMP0079477); Cardiolipin Biosynthesis CL(18:2(9Z,12Z)/16:0/22:5(4Z,7Z,10Z,13Z,16Z)/18:2(9Z,12Z)) (SMP0079478); Cardiolipin Biosynthesis CL(18:2(9Z,12Z)/16:0/22:5(4Z,7Z,10Z,13Z,16Z)/22:5(4Z,7Z,10Z,13Z,16Z)) (SMP0079479); Cardiolipin Biosynthesis CL(18:2(9Z,12Z)/16:0/22:5(4Z,7Z,10Z,13Z,16Z)/22:5(7Z,10Z,13Z,16Z,19Z)) (SMP0079480); Cardiolipin Biosynthesis CL(18:2(9Z,12Z)/16:0/22:5(7Z,10Z,13Z,16Z,19Z)/16:0) (SMP0079481); Cardiolipin Biosynthesis CL(18:2(9Z,12Z)/16:0/22:5(7Z,10Z,13Z,16Z,19Z)/18:2(9Z,12Z)) (SMP0079482); Cardiolipin Biosynthesis CL(18:2(9Z,12Z)/16:0/22:5(7Z,10Z,13Z,16Z,19Z)/22:5(4Z,7Z,10Z,13Z,16Z)) (SMP0079483); Cardiolipin Biosynthesis CL(18:2(9Z,12Z)/16:0/22:5(7Z,10Z,13Z,16Z,19Z)/22:5(7Z,10Z,13Z,16Z,19Z)) (SMP0079484); Cardiolipin Biosynthesis CL(18:2(9Z,12Z)/16:0/22:6(4Z,7Z,10Z,13Z,16Z,19Z)/16:0) (SMP0079485); Cardiolipin Biosynthesis CL(18:2(9Z,12Z)/16:0/22:6(4Z,7Z,10Z,13Z,16Z,19Z)/18:2(9Z,12Z)) (SMP0079486); Cardiolipin Biosynthesis CL(18:2(9Z,12Z)/16:0/22:6(4Z,7Z,10Z,13Z,16Z,19Z)/22:6(4Z,7Z,10Z,13Z,16Z,19Z)) (SMP0079487); Cardiolipin Biosynthesis CL(18:2(9Z,12Z)/16:1(9Z)/18:2(9Z,12Z)/16:1(9Z)) (SMP0079488); Cardiolipin Biosynthesis CL(18:2(9Z,12Z)/16:1(9Z)/18:2(9Z,12Z)/18:1(11Z)) (SMP0079489); Cardiolipin Biosynthesis CL(18:2(9Z,12Z)/16:1(9Z)/18:2(9Z,12Z)/18:1(9Z)) (SMP0079490); Cardiolipin Biosynthesis CL(18:2(9Z,12Z)/16:1(9Z)/18:2(9Z,12Z)/18:2(9Z,12Z)) (SMP0079491); Cardiolipin Biosynthesis CL(18:2(9Z,12Z)/16:1(9Z)/18:2(9Z,12Z)/20:4(5Z,8Z,11Z,14Z)) (SMP0079492); Cardiolipin Biosynthesis CL(18:2(9Z,12Z)/16:1(9Z)/18:2(9Z,12Z)/22:5(4Z,7Z,10Z,13Z,16Z)) (SMP0079493); Cardiolipin Biosynthesis CL(18:2(9Z,12Z)/16:1(9Z)/18:2(9Z,12Z)/22:5(7Z,10Z,13Z,16Z,19Z)) (SMP0079494); Cardiolipin Biosynthesis CL(18:2(9Z,12Z)/16:1(9Z)/18:2(9Z,12Z)/22:6(4Z,7Z,10Z,13Z,16Z,19Z)) (SMP0079495); Cardiolipin Biosynthesis CL(18:2(9Z,12Z)/16:1(9Z)/20:4(5Z,8Z,11Z,14Z)/16:1(9Z)) (SMP0079496); Cardiolipin Biosynthesis CL(18:2(9Z,12Z)/16:1(9Z)/20:4(5Z,8Z,11Z,14Z)/18:2(9Z,12Z)) (SMP0079497); Cardiolipin Biosynthesis CL(18:2(9Z,12Z)/16:1(9Z)/20:4(5Z,8Z,11Z,14Z)/20:4(5Z,8Z,11Z,14Z)) (SMP0079498); Cardiolipin Biosynthesis CL(18:2(9Z,12Z)/16:1(9Z)/22:5(4Z,7Z,10Z,13Z,16Z)/16:1(9Z)) (SMP0079499); Cardiolipin Biosynthesis CL(18:2(9Z,12Z)/16:1(9Z)/22:5(4Z,7Z,10Z,13Z,16Z)/18:2(9Z,12Z)) (SMP0079500); Cardiolipin Biosynthesis CL(18:2(9Z,12Z)/16:1(9Z)/22:5(4Z,7Z,10Z,13Z,16Z)/22:5(4Z,7Z,10Z,13Z,16Z)) (SMP0079501); Cardiolipin Biosynthesis CL(18:2(9Z,12Z)/16:1(9Z)/22:5(4Z,7Z,10Z,13Z,16Z)/22:5(7Z,10Z,13Z,16Z,19Z)) (SMP0079502); Cardiolipin Biosynthesis CL(18:2(9Z,12Z)/16:1(9Z)/22:5(7Z,10Z,13Z,16Z,19Z)/16:1(9Z)) (SMP0079503); Cardiolipin Biosynthesis CL(18:2(9Z,12Z)/16:1(9Z)/22:5(7Z,10Z,13Z,16Z,19Z)/18:2(9Z,12Z)) (SMP0079504); Cardiolipin Biosynthesis CL(18:2(9Z,12Z)/16:1(9Z)/22:5(7Z,10Z,13Z,16Z,19Z)/22:5(4Z,7Z,10Z,13Z,16Z)) (SMP0079505); Cardiolipin Biosynthesis CL(18:2(9Z,12Z)/16:1(9Z)/22:5(7Z,10Z,13Z,16Z,19Z)/22:5(7Z,10Z,13Z,16Z,19Z)) (SMP0079506); Cardiolipin Biosynthesis CL(18:2(9Z,12Z)/16:1(9Z)/22:6(4Z,7Z,10Z,13Z,16Z,19Z)/16:1(9Z)) (SMP0079507); Cardiolipin Biosynthesis CL(18:2(9Z,12Z)/16:1(9Z)/22:6(4Z,7Z,10Z,13Z,16Z,19Z)/18:2(9Z,12Z)) (SMP0079508); Cardiolipin Biosynthesis CL(18:2(9Z,12Z)/16:1(9Z)/22:6(4Z,7Z,10Z,13Z,16Z,19Z)/22:6(4Z,7Z,10Z,13Z,16Z,19Z)) (SMP0079509); Cardiolipin Biosynthesis CL(18:2(9Z,12Z)/18:0/18:2(9Z,12Z)/16:1(9Z)) (SMP0079510); Cardiolipin Biosynthesis CL(18:2(9Z,12Z)/18:0/18:2(9Z,12Z)/18:0) (SMP0079511); Cardiolipin Biosynthesis CL(18:2(9Z,12Z)/18:0/18:2(9Z,12Z)/18:1(11Z)) (SMP0079512); Cardiolipin Biosynthesis CL(18:2(9Z,12Z)/18:0/18:2(9Z,12Z)/18:1(9Z)) (SMP0079513); Cardiolipin Biosynthesis CL(18:2(9Z,12Z)/18:0/18:2(9Z,12Z)/18:2(9Z,12Z)) (SMP0079514); Cardiolipin Biosynthesis CL(18:2(9Z,12Z)/18:0/18:2(9Z,12Z)/20:4(5Z,8Z,11Z,14Z)) (SMP0079515); Cardiolipin Biosynthesis CL(18:2(9Z,12Z)/18:0/18:2(9Z,12Z)/22:5(4Z,7Z,10Z,13Z,16Z)) (SMP0079516); Cardiolipin Biosynthesis CL(18:2(9Z,12Z)/18:0/18:2(9Z,12Z)/22:5(7Z,10Z,13Z,16Z,19Z)) (SMP0079517); Cardiolipin Biosynthesis CL(18:2(9Z,12Z)/18:0/18:2(9Z,12Z)/22:6(4Z,7Z,10Z,13Z,16Z,19Z)) (SMP0079518); Cardiolipin Biosynthesis CL(18:2(9Z,12Z)/18:0/20:4(5Z,8Z,11Z,14Z)/18:0) (SMP0079519); Cardiolipin Biosynthesis CL(18:2(9Z,12Z)/18:0/20:4(5Z,8Z,11Z,14Z)/18:2(9Z,12Z)) (SMP0079520); Cardiolipin Biosynthesis CL(18:2(9Z,12Z)/18:0/20:4(5Z,8Z,11Z,14Z)/20:4(5Z,8Z,11Z,14Z)) (SMP0079521); Cardiolipin Biosynthesis CL(18:2(9Z,12Z)/18:0/22:5(4Z,7Z,10Z,13Z,16Z)/18:0) (SMP0079522); Cardiolipin Biosynthesis CL(18:2(9Z,12Z)/18:0/22:5(4Z,7Z,10Z,13Z,16Z)/18:2(9Z,12Z)) (SMP0079523); Cardiolipin Biosynthesis CL(18:2(9Z,12Z)/18:0/22:5(4Z,7Z,10Z,13Z,16Z)/22:5(4Z,7Z,10Z,13Z,16Z)) (SMP0079524); Cardiolipin Biosynthesis CL(18:2(9Z,12Z)/18:0/22:5(4Z,7Z,10Z,13Z,16Z)/22:5(7Z,10Z,13Z,16Z,19Z)) (SMP0079525); Cardiolipin Biosynthesis CL(18:2(9Z,12Z)/18:0/22:5(7Z,10Z,13Z,16Z,19Z)/18:0) (SMP0079526); Cardiolipin Biosynthesis CL(18:2(9Z,12Z)/18:0/22:5(7Z,10Z,13Z,16Z,19Z)/18:2(9Z,12Z)) (SMP0079527); Cardiolipin Biosynthesis CL(18:2(9Z,12Z)/18:0/22:5(7Z,10Z,13Z,16Z,19Z)/22:5(4Z,7Z,10Z,13Z,16Z)) (SMP0079528); Cardiolipin Biosynthesis CL(18:2(9Z,12Z)/18:0/22:5(7Z,10Z,13Z,16Z,19Z)/22:5(7Z,10Z,13Z,16Z,19Z)) (SMP0079529); Cardiolipin Biosynthesis CL(18:2(9Z,12Z)/18:0/22:6(4Z,7Z,10Z,13Z,16Z,19Z)/18:0) (SMP0079530); Cardiolipin Biosynthesis CL(18:2(9Z,12Z)/18:0/22:6(4Z,7Z,10Z,13Z,16Z,19Z)/18:2(9Z,12Z)) (SMP0079531); Cardiolipin Biosynthesis CL(18:2(9Z,12Z)/18:0/22:6(4Z,7Z,10Z,13Z,16Z,19Z)/22:6(4Z,7Z,10Z,13Z,16Z,19Z)) (SMP0079532); Cardiolipin Biosynthesis CL(18:2(9Z,12Z)/18:1(11Z)/18:1(11Z)/16:0) (SMP0079533); Cardiolipin Biosynthesis CL(18:2(9Z,12Z)/18:1(11Z)/18:1(11Z)/16:1(9Z)) (SMP0079534); Cardiolipin Biosynthesis CL(18:2(9Z,12Z)/18:1(11Z)/18:1(9Z)/16:0) (SMP0079535); Cardiolipin Biosynthesis CL(18:2(9Z,12Z)/18:1(11Z)/18:1(9Z)/16:1(9Z)) (SMP0079536); Cardiolipin Biosynthesis CL(18:2(9Z,12Z)/18:1(11Z)/18:2(9Z,12Z)/18:1(11Z)) (SMP0079537); Cardiolipin Biosynthesis CL(18:2(9Z,12Z)/18:1(11Z)/18:2(9Z,12Z)/18:1(9Z)) (SMP0079538); Cardiolipin Biosynthesis CL(18:2(9Z,12Z)/18:1(11Z)/18:2(9Z,12Z)/18:2(9Z,12Z)) (SMP0079539); Cardiolipin Biosynthesis CL(18:2(9Z,12Z)/18:1(11Z)/18:2(9Z,12Z)/20:4(5Z,8Z,11Z,14Z)) (SMP0079540); Cardiolipin Biosynthesis CL(18:2(9Z,12Z)/18:1(11Z)/18:2(9Z,12Z)/22:5(4Z,7Z,10Z,13Z,16Z)) (SMP0079541); Cardiolipin Biosynthesis CL(18:2(9Z,12Z)/18:1(11Z)/18:2(9Z,12Z)/22:5(7Z,10Z,13Z,16Z,19Z)) (SMP0079542); Cardiolipin Biosynthesis CL(18:2(9Z,12Z)/18:1(11Z)/18:2(9Z,12Z)/22:6(4Z,7Z,10Z,13Z,16Z,19Z)) (SMP0079543); Cardiolipin Biosynthesis CL(18:2(9Z,12Z)/18:1(11Z)/20:4(5Z,8Z,11Z,14Z)/18:1(11Z)) (SMP0079544); Cardiolipin Biosynthesis CL(18:2(9Z,12Z)/18:1(11Z)/20:4(5Z,8Z,11Z,14Z)/18:1(9Z)) (SMP0079545); Cardiolipin Biosynthesis CL(18:2(9Z,12Z)/18:1(11Z)/20:4(5Z,8Z,11Z,14Z)/18:2(9Z,12Z)) (SMP0079546); Cardiolipin Biosynthesis CL(18:2(9Z,12Z)/18:1(11Z)/20:4(5Z,8Z,11Z,14Z)/20:4(5Z,8Z,11Z,14Z)) (SMP0079547); Cardiolipin Biosynthesis CL(18:2(9Z,12Z)/18:1(11Z)/22:5(4Z,7Z,10Z,13Z,16Z)/18:1(11Z)) (SMP0079548); Cardiolipin Biosynthesis CL(18:2(9Z,12Z)/18:1(11Z)/22:5(4Z,7Z,10Z,13Z,16Z)/18:1(9Z)) (SMP0079549); Cardiolipin Biosynthesis CL(18:2(9Z,12Z)/18:1(11Z)/22:5(4Z,7Z,10Z,13Z,16Z)/18:2(9Z,12Z)) (SMP0079550); Cardiolipin Biosynthesis CL(18:2(9Z,12Z)/18:1(11Z)/22:5(4Z,7Z,10Z,13Z,16Z)/22:5(4Z,7Z,10Z,13Z,16Z)) (SMP0079551); Cardiolipin Biosynthesis CL(18:2(9Z,12Z)/18:1(11Z)/22:5(4Z,7Z,10Z,13Z,16Z)/22:5(7Z,10Z,13Z,16Z,19Z)) (SMP0079552); Cardiolipin Biosynthesis CL(18:2(9Z,12Z)/18:1(11Z)/22:5(7Z,10Z,13Z,16Z,19Z)/18:1(11Z)) (SMP0079553); Cardiolipin Biosynthesis CL(18:2(9Z,12Z)/18:1(11Z)/22:5(7Z,10Z,13Z,16Z,19Z)/18:1(9Z)) (SMP0079554); Cardiolipin Biosynthesis CL(18:2(9Z,12Z)/18:1(11Z)/22:5(7Z,10Z,13Z,16Z,19Z)/18:2(9Z,12Z)) (SMP0079555); Cardiolipin Biosynthesis CL(18:2(9Z,12Z)/18:1(11Z)/22:5(7Z,10Z,13Z,16Z,19Z)/22:5(4Z,7Z,10Z,13Z,16Z)) (SMP0079556); Cardiolipin Biosynthesis CL(18:2(9Z,12Z)/18:1(11Z)/22:5(7Z,10Z,13Z,16Z,19Z)/22:5(7Z,10Z,13Z,16Z,19Z)) (SMP0079557); Cardiolipin Biosynthesis CL(18:2(9Z,12Z)/18:1(11Z)/22:6(4Z,7Z,10Z,13Z,16Z,19Z)/18:1(11Z)) (SMP0079558); Cardiolipin Biosynthesis CL(18:2(9Z,12Z)/18:1(11Z)/22:6(4Z,7Z,10Z,13Z,16Z,19Z)/18:1(9Z)) (SMP0079559); Cardiolipin Biosynthesis CL(18:2(9Z,12Z)/18:1(11Z)/22:6(4Z,7Z,10Z,13Z,16Z,19Z)/18:2(9Z,12Z)) (SMP0079560); Cardiolipin Biosynthesis CL(18:2(9Z,12Z)/18:1(11Z)/22:6(4Z,7Z,10Z,13Z,16Z,19Z)/22:6(4Z,7Z,10Z,13Z,16Z,19Z)) (SMP0079561); Cardiolipin Biosynthesis CL(18:2(9Z,12Z)/18:1(9Z)/18:1(11Z)/16:0) (SMP0079562); Cardiolipin Biosynthesis CL(18:2(9Z,12Z)/18:1(9Z)/18:1(11Z)/16:1(9Z)) (SMP0079563); Cardiolipin Biosynthesis CL(18:2(9Z,12Z)/18:1(9Z)/18:1(9Z)/16:0) (SMP0079564); Cardiolipin Biosynthesis CL(18:2(9Z,12Z)/18:1(9Z)/18:1(9Z)/16:1(9Z)) (SMP0079565); Cardiolipin Biosynthesis CL(18:2(9Z,12Z)/18:1(9Z)/18:2(9Z,12Z)/18:1(9Z)) (SMP0079566); Cardiolipin Biosynthesis CL(18:2(9Z,12Z)/18:1(9Z)/18:2(9Z,12Z)/18:2(9Z,12Z)) (SMP0079567); Cardiolipin Biosynthesis CL(18:2(9Z,12Z)/18:1(9Z)/18:2(9Z,12Z)/20:4(5Z,8Z,11Z,14Z)) (SMP0079568); Cardiolipin Biosynthesis CL(18:2(9Z,12Z)/18:1(9Z)/18:2(9Z,12Z)/22:5(4Z,7Z,10Z,13Z,16Z)) (SMP0079569); Cardiolipin Biosynthesis CL(18:2(9Z,12Z)/18:1(9Z)/18:2(9Z,12Z)/22:5(7Z,10Z,13Z,16Z,19Z)) (SMP0079570); Cardiolipin Biosynthesis CL(18:2(9Z,12Z)/18:1(9Z)/18:2(9Z,12Z)/22:6(4Z,7Z,10Z,13Z,16Z,19Z)) (SMP0079571); Cardiolipin Biosynthesis CL(18:2(9Z,12Z)/18:1(9Z)/20:4(5Z,8Z,11Z,14Z)/18:1(11Z)) (SMP0079572); Cardiolipin Biosynthesis CL(18:2(9Z,12Z)/18:1(9Z)/20:4(5Z,8Z,11Z,14Z)/18:1(9Z)) (SMP0079573); Cardiolipin Biosynthesis CL(18:2(9Z,12Z)/18:1(9Z)/20:4(5Z,8Z,11Z,14Z)/18:2(9Z,12Z)) (SMP0079574); Cardiolipin Biosynthesis CL(18:2(9Z,12Z)/18:1(9Z)/20:4(5Z,8Z,11Z,14Z)/20:4(5Z,8Z,11Z,14Z)) (SMP0079575); Cardiolipin Biosynthesis CL(18:2(9Z,12Z)/18:1(9Z)/22:5(4Z,7Z,10Z,13Z,16Z)/18:1(11Z)) (SMP0079576); Cardiolipin Biosynthesis CL(18:2(9Z,12Z)/18:1(9Z)/22:5(4Z,7Z,10Z,13Z,16Z)/18:1(9Z)) (SMP0079577); Cardiolipin Biosynthesis CL(18:2(9Z,12Z)/18:1(9Z)/22:5(4Z,7Z,10Z,13Z,16Z)/18:2(9Z,12Z)) (SMP0079578); Cardiolipin Biosynthesis CL(18:2(9Z,12Z)/18:1(9Z)/22:5(4Z,7Z,10Z,13Z,16Z)/22:5(4Z,7Z,10Z,13Z,16Z)) (SMP0079579); Cardiolipin Biosynthesis CL(18:2(9Z,12Z)/18:1(9Z)/22:5(4Z,7Z,10Z,13Z,16Z)/22:5(7Z,10Z,13Z,16Z,19Z)) (SMP0079580); Cardiolipin Biosynthesis CL(18:2(9Z,12Z)/18:1(9Z)/22:5(7Z,10Z,13Z,16Z,19Z)/18:1(11Z)) (SMP0079581); Cardiolipin Biosynthesis CL(18:2(9Z,12Z)/18:1(9Z)/22:5(7Z,10Z,13Z,16Z,19Z)/18:1(9Z)) (SMP0079582); Cardiolipin Biosynthesis CL(18:2(9Z,12Z)/18:1(9Z)/22:5(7Z,10Z,13Z,16Z,19Z)/18:2(9Z,12Z)) (SMP0079583); Cardiolipin Biosynthesis CL(18:2(9Z,12Z)/18:1(9Z)/22:5(7Z,10Z,13Z,16Z,19Z)/22:5(4Z,7Z,10Z,13Z,16Z)) (SMP0079584); Cardiolipin Biosynthesis CL(18:2(9Z,12Z)/18:1(9Z)/22:5(7Z,10Z,13Z,16Z,19Z)/22:5(7Z,10Z,13Z,16Z,19Z)) (SMP0079585); Cardiolipin Biosynthesis CL(18:2(9Z,12Z)/18:1(9Z)/22:6(4Z,7Z,10Z,13Z,16Z,19Z)/18:1(11Z)) (SMP0079586); Cardiolipin Biosynthesis CL(18:2(9Z,12Z)/18:1(9Z)/22:6(4Z,7Z,10Z,13Z,16Z,19Z)/18:1(9Z)) (SMP0079587); Cardiolipin Biosynthesis CL(18:2(9Z,12Z)/18:1(9Z)/22:6(4Z,7Z,10Z,13Z,16Z,19Z)/18:2(9Z,12Z)) (SMP0079588); Cardiolipin Biosynthesis CL(18:2(9Z,12Z)/18:1(9Z)/22:6(4Z,7Z,10Z,13Z,16Z,19Z)/22:6(4Z,7Z,10Z,13Z,16Z,19Z)) (SMP0079589); Cardiolipin Biosynthesis CL(18:2(9Z,12Z)/18:2(9Z,12Z)/18:1(11Z)/16:0) (SMP0079590); Cardiolipin Biosynthesis CL(18:2(9Z,12Z)/18:2(9Z,12Z)/18:1(11Z)/16:1(9Z)) (SMP0079591)